Organism: Pseudomonas aeruginosa PAO1
Location: Cytoplasmic Membrane
General function: transmembrane transport

Gene Ontology
Component: integral component of membrane
Process: transmembrane transport

Protein: hypothetical protein (PA0188)